xanthine permease
KEGG ortholog K16169
Symbol: pbuX

Functional classification:
KEGG Orthology (KO) > Brite Hierarchies > Protein families: signaling and cellular processes > Transporters
Transporters > Other transporters > Electrochemical potential-driven transporters

Genes in model organisms:
Bacillus subtilis subsp. subtilis 168: pbuX

Cross-references:
COG: COG2233
TC: 2.A.40.3.1

References:
Christiansen LC et al. Xanthine metabolism in Bacillus subtilis: characterization of the xpt-pbuX operon and evidence for purine- and nitrogen-controlled expression of genes involved in xanthine salvage and catabolism. J Bacteriol 179:2540-50 (1997) PMID:9098051
